A compound

Properties
* Formula: C30H18O10
* Exact mass: 538.0900
* Mol weight: 538.46

Classification
* Dietary phytochemicals [br08012.html] > Other phytochemicals

This compound is Sennidin A.
KEGG compound C22590

Cross-references
* PubChem: 497619949
